Curated chemical-gene interactions, Comparative Toxicogenomics Database
Organism: Homo sapiens

The compound results in increased activity of protein:
- TRPV4 (PMID 20956320)

Interactions in context:
- the compound binds to and results in increased activity of TRPV4 protein (PMID 21964574)
- TRPV4 protein results in increased susceptibility to the compound (PMID 29658714)

Effects on cell and tissue processes:
- HC-067047 inhibits the reaction [the compound results in increased positive regulation of calcium ion import across plasma membrane], in Podocytes, Cell Line (PMID 28945920)
- the compound results in increased positive regulation of calcium ion import across plasma membrane, in Podocytes, Cell Line (PMID 28945920)
- [TRPV4 protein results in increased susceptibility to the compound] which results in increased positive regulation of calcium ion import across plasma membrane, in HEK293 Cells (PMID 29658714)
- the compound results in increased positive regulation of release of sequestered calcium ion into cytosol, in HEK293 Cells (PMID 30636360)
- TRPV4 promotes the reaction [the compound results in increased positive regulation of release of sequestered calcium ion into cytosol], in HEK293 Cells (PMID 30636360)

Compound: N-(1-((4-(2-(((2,4-dichlorophenyl)sulfonyl)amino)-3-hydroxypropanoyl)-1-piperazinyl)carbonyl)-3-methylbutyl)-1-benzothiophene-2-carboxamide (MeSH C530602)
